Candidate Homo sapiens genes, from OCR of the figure and alias matching: HPT, CASR, PTH
Candidate Mus musculus genes, from OCR of the figure and alias matching: Casr, Pth, gs, Gs, ac

Caption: We propose that GABA made by parathyroid GAD1/2 acts as an autocrine pathway to activate GABAB1R in the GABAB1R/CaSR heteromers to block G-protein signaling of the CaSR/CaSR homomers in PTGs, thus promoting PTH secretion, and that increased expression and/or activation of GABAB1R/CaSR heteromers underlie the PTH hypersecretion in different HPT states. The presented stoichiometric composition of the receptor complex is speculative and remains to be determined.
Paper: PTH Hypersecretion Triggered by a GABAB1 and Ca2+-sensing Receptor Heterocomplex in Hyperparathyroidism. Wenhan Chang, et al. Nat Metab. ;2(3):243-255. PMC7377265, F7
Pathway figure: Proposed Model Illustrating the Role of GABA and GABAB1R in PTGs
